A drug

[Properties]
- Component: (Saxagliptin | Saxagliptin hydrate | Saxagliptin hydrochloride), (Dapagliflozin | Dapagliflozin propanediol)

[Efficacy]
- Antidiabetic

[Diseases]
- Type 2 diabetes mellitus

[Class]
- Antidiabetic agent
- DG02044  Hypoglycemic agent
- DG03035  Combination of DPP-4 inhibitor and SGLT2 inhibitor

The drug described above: Saxagliptin and dapagliflozin
KEGG drug D10826
Also called: Qtern (TN)

[Classification]
- Anatomical Therapeutic Chemical (ATC) classification > A ALIMENTARY TRACT AND METABOLISM > A10 DRUGS USED IN DIABETES > A10B BLOOD GLUCOSE LOWERING DRUGS, EXCL. INSULINS > A10BD Combinations of oral blood glucose lowering drugs > A10BD21 Saxagliptin and dapagliflozin
- USP drug classification > Blood Glucose Regulators > Antidiabetic Combinations > Dapagliflozin Propanediol/ Saxagliptin
- Drug groups > Antidiabetic agent > DG02044  Hypoglycemic agent > DG03035  Combination of DPP-4 inhibitor and SGLT2 inhibitor
- New drug approvals in Europe [br08329.html] > European public assessment reports (EPAR) authorised medicine

[Comment]
- ATC code: A10BD21
- Product: D10826<US>

[Cross-references]
- PubChem: 319902626
